Relations of Homo sapiens HSF5 in Comparative Toxicogenomics Database, through Pathway Commons

HSF5 is affected by Zinc deficiency [PMID 22171008]; benzo[a]pyrene [PMID 27901495]; sodium arsenite [PMID 29301061].